MNXR104746: Tc(VII)U reductase

Reaction: 2 Technetium(IV) + 3 uranium(6+) = 2 Technetium(VII) + 3 uranium(4+)
Not balanced or not checked.
Compounds:
- Technetium(IV) (MNXM147611; biggM:tc4)
- uranium(6+) (MNXM147619; chebi:32992), U, charge 6, SMILES [U+6]
- Technetium(VII) (MNXM147612; biggM:tc7)
- uranium(4+) (MNXM147618; chebi:32995), U, charge 4, SMILES [U+4]

The same reaction in each source database:
- BiGG TCURCYT (Tc(VII)U reductase): 2 Technetium(IV) + 3 Uranium(VI) = 2 Technetium(VII) + 3 Uranium(IV)
